MNXR193972: reaction in the MetaNetX namespace

Reaction: UDP (MNXM1102128) + beta-Glc-(1->4)-Kdo-(2->4)-[beta-GlcN-(1->4)-beta-GlcN-(1->3)-alpha-Man-(1->5)]-Kdo-(2->6)-[lipid A] (Brucella) (MNXM1132961) + H(+) (MNXM1) = UDP-alpha-D-glucosamine (MNXM1104814) + beta-Glc-(1->4)-Kdo-(2->4)-[beta-GlcN-(1->3)-alpha-Man-(1->5)]-Kdo-(2->6)-[lipid A] (Brucella) (MNXM1132962)
Mass and charge balanced.
Compounds:
- UDP (MNXM1102128; chebi:58223), C9H11N2O12P2, charge -3, SMILES O=C1C=CN([C@@H]2O[C@H](COP(=O)([O-])OP(=O)([O-])[O-])[C@@H](O)[C@H]2O)C(=O)N1
- beta-Glc-(1->4)-Kdo-(2->4)-[beta-GlcN-(1->4)-beta-GlcN-(1->3)-alpha-Man-(1->5)]-Kdo-(2->6)-[lipid A] (Brucella) (MNXM1132961; metacycM:CPD2B4Q-25), C156H284N6O56P2, charge -4, SMILES CCCCCCCCCCCCCCCC(=O)O[C@H](CCCCCCCCCCCCC)CC(=O)N[C@@H]1[C@@H](NC(=O)C[C@@H](CCCCCCCCC)OC(=O)CCCCCCCCCCCCCCC)[C@H](OC[C@H]2O[C@H](OP(=O)([O-])[O-])[C@H](NC(=O)C[C@@H](CCCCCCCCC)OC(=O)CCCCCCCCCCCCCCC)[C@@H](NC(=O)C[C@H](O)CCCCCCCCCCCCC)[C@@H]2O)O[C@H](CO[C@]2(C(=O)[O-])C[C@@H](O[C@]3(C(=O)[O-])C[C@@H](O[C@@H]4O[C@H](CO)[C@@H](O)[C@H](O)[C@H]4O)[C@@H](O)[C@@H]([C@H](O)CO)O3)[C@@H](O[C@@H]3O[C@H](CO)[C@@H](O)[C@H](O[C@@H]4O[C@H](CO)[C@@H](O[C@@H]5O[C@H](CO)[C@@H](O)[C@H](O)[C@H]5[NH3+])[C@H](O)[C@H]4[NH3+])[C@@H]3O)[C@@H]([C@H](O)CO)O2)[C@H]1OP(=O)([O-])[O-]
- H(+) (MNXM1; mnx:PROTON), H, charge 1, SMILES [H+]
- UDP-alpha-D-glucosamine (MNXM1104814; chebi:78718), C15H24N3O16P2, charge -1, SMILES [NH3+][C@H]1[C@@H](OP(=O)([O-])OP(=O)([O-])OC[C@H]2O[C@@H](N3C=CC(=O)NC3=O)[C@H](O)[C@@H]2O)O[C@H](CO)[C@@H](O)[C@@H]1O
- beta-Glc-(1->4)-Kdo-(2->4)-[beta-GlcN-(1->3)-alpha-Man-(1->5)]-Kdo-(2->6)-[lipid A] (Brucella) (MNXM1132962; metacycM:CPD2B4Q-26), C150H272N5O52P2, charge -5, SMILES CCCCCCCCCCCCCCCC(=O)O[C@H](CCCCCCCCCCCCC)CC(=O)N[C@@H]1[C@@H](NC(=O)C[C@@H](CCCCCCCCC)OC(=O)CCCCCCCCCCCCCCC)[C@H](OC[C@H]2O[C@H](OP(=O)([O-])[O-])[C@H](NC(=O)C[C@@H](CCCCCCCCC)OC(=O)CCCCCCCCCCCCCCC)[C@@H](NC(=O)C[C@H](O)CCCCCCCCCCCCC)[C@@H]2O)O[C@H](CO[C@]2(C(=O)[O-])C[C@@H](O[C@]3(C(=O)[O-])C[C@@H](O[C@@H]4O[C@H](CO)[C@@H](O)[C@H](O)[C@H]4O)[C@@H](O)[C@@H]([C@H](O)CO)O3)[C@@H](O[C@@H]3O[C@H](CO)[C@@H](O)[C@H](O[C@@H]4O[C@H](CO)[C@@H](O)[C@H](O)[C@H]4[NH3+])[C@@H]3O)[C@@H]([C@H](O)CO)O2)[C@H]1OP(=O)([O-])[O-]
EC numbers: 2.4.1

The same reaction in each source database:
- MetaCyc RXN2B4Q-62: UDP-alpha-D-glucosamine + beta-Glc-(1->4)-Kdo-(2->4)-[beta-GlcN-(1->3)-alpha-Man-(1->5)]-Kdo-(2->6)-[lipid A] (Brucella) => beta-Glc-(1->4)-Kdo-(2->4)-[beta-GlcN-(1->4)-beta-GlcN-(1->3)-alpha-Man-(1->5)]-Kdo-(2->6)-[lipid A] (Brucella) + UDP + H+
